# PPM
Organism: Homo sapiens
Source: Phosphatome, family

Members (20):
ILKAP, PDP1, PDP2, PHLPP1, PHLPP2, PP2D1, PPM1A, PPM1B, PPM1D, PPM1E, PPM1F, PPM1G, PPM1H, PPM1J, PPM1K, PPM1L, PPM1M, PPM1N, PPTC7, TAB1